Reaction: NADH (MNXM10) + 2-hydroxypentadecanoic acid (MNXM35184) = (+)-artemisinate (MNXM13415) + NAD(+) (MNXM8) + H2O (WATER)
Not balanced or not checked.

The same reaction in each source database:
- ModelSEED: H2O + NAD + 7 H+ + artemisinate = NADH + 2-hydroxypentadecanoate

Names: aldehyde dehydrogenase [NAD(P)+]; ALDEHYDE-DEHYDROGENASE-NADORNOP+-RXN.c.metaexp.CPD-13248_CPD-8473_NAD_NADH; ALDH; aldehyde:NAD(P)+ oxidoreductase; aldehyde dehydrogenase [NAD(P)(+)]
EC numbers: 1.2.1.5 (aldehyde dehydrogenase [NAD(P)(+)])
Source identifiers: ModelSEED rxn36484
MetaNetX MNXR181801
